Pathway figure: Polyamines and Their Metabolism: From the Maintenance of Physiological Homeostasis to the Mediation of Disease
Paper: Polyamines and Their Metabolism: From the Maintenance of Physiological Homeostasis to the Mediation of Disease. Kamyar Zahedi, et al. Med Sci (Basel). 2022 Sep;10(3):38. PMC9326668, F1
Candidate Homo sapiens genes, from OCR of the figure and alias matching: ARG1, SRM, PAOX, ATP13A3, SLC22A2, SLC22A3, SLC22A1, SLC12A8, ATP13A2, SMOX, SMS, SLC3A2
Candidate Mus musculus genes, from OCR of the figure and alias matching: Arg1, H20, Srm, Paox, Atp13a3, Slc22a2, Slc22a3, Slc22a1, Slc12a8, Atp13a2, Smox, Sms, Slc3a2

Caption: Polyamine molecular structure and polyamine regulation. (A) Chemical structure of Put, Spd and Spm. In physiological pH all three molecules are positively charged. (B) Schematic depiction of polyamine metabolic pathway and polyamine transporters. Arginase 1 (ARG1), Ornithine decarboxylase (ODC), SAM decarboxylase (SAMDC), Spermidine synthase (SRM), Spermine synthase (SMS), Spermidine/Spermine N1-acetyltransferase (SAT1), acetylpolyamine oxidase (PAOX) and Spermine oxidase (SMOX).
